H3-3A (H3 histone, family 3A)
Signalling relations curated in SPIKE. Organism: Homo sapiens.

- Member of: H3 (family)
- Interacts with: EHMT2 (Y2H) [PMID 16189514, 17145710]